Candidate Homo sapiens genes, from OCR of the figure and alias matching: APC, BCL2, BMF, BCR

Caption: Regulation of peripheral tolerance by the intrinsic and extrinsic apoptosis pathways in T and B cells. Both apoptosis pathways cooperate to eliminate no longer functional or required activated T and B lymphocytes in peripheral lymphoid organs. Under non-inflammatory conditions T cells recognizing self-antigen presented by APCs undergo apoptosis after cross-presentation that is mediated by the intrinsic apoptosis pathway by induction of the BH3-only protein Bim. In contrast, when acute viral infections induce strong TCR signals or when they are becoming chronic the extrinsic pathway by Fas–FasL interaction (either in an autocrine or paracrine manner) is required for elimination of activated T cells. The intrinsic pathway contributes to the termination of both, acute as well as chronic immune response because of activation on cytokine-deprivation. During affinity maturation in germinal centers, the intrinsic and extrinsic pathway cooperate to select B lymphocytes expressing high-affinity BCRs. In B-cell clones that receive insufficient stimulation by their low-affinity BCR, anti-apoptotic Bcl-2 protein family members (e.g., Bcl-2, A1) drop. This response is accompanied by a reduced level of NF-κB activation leading to reduced FLIP-levels, in the absence of CD40 signals, making them more susceptible to Fas/FasL-induced apoptosis. In contrast, ligation of high-affinity BCRs increases the amount of pro-survival molecules of the Bcl-2 family, as well as NF-κB and FLIP, resulting in increased resistance to cell death. After elimination of the pathogen, a drop of survival factors or FcγRIIb ligation can activate BH3-only proteins such as Bim and maybe Puma and Bmf to secure clearance of plasma cells. This can be counteracted by cytokines such as BAFF that lead to up-regulation of anti-apoptotic Bcl-2 family proteins like Bcl-2, Bcl-xL and A1. Abbreviations: APC, antigen presenting cell; BCR, B-cell receptor; BAFF, B-cell activating factor of the TNF family; NF-κB, nuclear factor ‘kappa-light-chain-enhancer' of activated B cells; FLIP, FLICE-like inhibitory protein
Paper: Bcl-2-regulated cell death signalling in the prevention of autoimmunity. D Tischner, et al. Cell Death Dis. 2010 Jun;1(6):e48. PMC3032315, F3
Pathway figure: Regulation of peripheral tolerance by the intrinsic and extrinsic apoptosis pathways in T and B cells
